Organism: Homo sapiens
Source: TCDB, family

Members (2):
- TMEM126A, TMEM126B

Category: Complex I Integral Membrane Chaperone, TMEM126 (TMEM126)